One subsystem of OptFlux repository model iMA871, a genome-scale metabolic model of an organism that the file does not name: 17 reactions and 26 genes.

reaction | equation | compartment | EC | gene rule | PMID
Isocitrate dehydrogenase (NADP+) | Isocitrate_C6H8O7 + NADP(+)_C21H28N7O17P3 -> 2-Oxoglutarate_C5H6O5 + NADPH_C21H30N7O17P3 + CO2_CO2 | cytoplasm | 1.1.1.42 | g47151 | -
Malate dehydrogenase | (S)-Malate_C4H6O5 + NAD(+)_C21H27N7O14P2 <-> NADH_C21H29N7O14P2 + Oxaloacetate_C4H4O5 | cytoplasm | 1.1.1.37 | (g48047 or g183145) or g212768 | -
Fumarate hydratase | (S)-Malate_C4H6O5 <-> H2O_H2O + Fumarate_C4H4O4 | cytoplasm | 4.2.1.2 | g56673 | -
Succinate dehydrogenase | FADH2_C27H35N9O15P2 [mitochondria] + Fumarate_C4H4O4 [cytoplasm] -> FAD_C27H33N9O15P2 [mitochondria] + Succinate_C4H6O4 [cytoplasm] | several | 1.3.99.1 | g205005 | -
alpha-ketoglutarate dehydrogenase | (thiamine diphosphate)-alpha-ketoglutarate dehydrogenase + 2-Oxoglutarate_C5H6O5 -> Alpha-ketoglutarate bound to alpha-ketoglutarate dehydrogenase + CO2_CO2 | mitochondria | 1.2.4.2 | g212992 and g47240 | -
Dihydrolipoamide S-succinyl transferase | Alpha-ketoglutarate bound to alpha-ketoglutarate dehydrogenase + (LipS2)-dihydrolipoyl transsuccinylase -> (thiamine diphosphate)-alpha-ketoglutarate dehydrogenase + Alpha-ketoglutarate bound to dihydrolipoyl transsuccinylase | mitochondria | 2.3.1.61 | g56101 | -
Dihydrolipoamide dehydrogenase | NAD(+)_C21H27N7O14P2 + Coenzyme A_C21H36N7O16P3S + Alpha-ketoglutarate bound to dihydrolipoyl transsuccinylase <-> NADH_C21H29N7O14P2 + (LipS2)-dihydrolipoyl transsuccinylase + Succinyl-CoA_C25H40N7O19P3S | mitochondria | 1.8.1.4 | g53232 | -
Malate dehydrogenase | NAD(+)_C21H27N7O14P2 + (S)-Malate_C4H6O5 <-> NADH_C21H29N7O14P2 + Oxaloacetate_C4H4O5 | mitochondria | 1.1.1.37 | - | -
Citrate synthase (citA) | H2O_H2O + Oxaloacetate_C4H4O5 + Acetyl-CoA_C23H38N7O17P3S <-> Coenzyme A_C21H36N7O16P3S + Citrate_C6H8O7 | mitochondria | 2.3.3.1 | (g35756 or g176409) or g202801 | -
Aconitate hydratase | Citrate_C6H8O7 <-> H2O_H2O + cis-Aconitate_C6H6O6 | mitochondria | 4.2.1.3 | ((g130186 or g52568) or g212582) or g48916 | -
Aconitate hydratase | H2O_H2O + cis-Aconitate_C6H6O6 <-> Isocitrate_C6H8O7 | mitochondria | 4.2.1.3 | ((g130186 or g52568) or g212582) or g48916 | -
Isocitrate dehydrogenase (NAD+) | NAD(+)_C21H27N7O14P2 + Isocitrate_C6H8O7 -> NADH_C21H29N7O14P2 + 2-Oxoglutarate_C5H6O5 + CO2_CO2 | mitochondria | 1.1.1.41 | g208051 and g212289 | -
Isocitrate dehydrogenase (icdA) (NADP+) | NADP(+)_C21H28N7O17P3 + Isocitrate_C6H8O7 -> NADPH_C21H30N7O17P3 + 2-Oxoglutarate_C5H6O5 + CO2_CO2 | mitochondria | 1.1.1.42 | g47151 | -
Fumarate hydratase | H2O_H2O + Fumarate_C4H4O4 <-> (S)-Malate_C4H6O5 | mitochondria | 4.2.1.2 | g56673 | -
Succinate CoA ligase (GDP forming) | Orthophosphate_H3O4P + GDP_C10H15N5O11P2 + Succinyl-CoA_C25H40N7O19P3S <-> Succinate_C4H6O4 + Coenzyme A_C21H36N7O16P3S + GTP_C10H16N5O14P3 | mitochondria | 6.2.1.4 | g176118 and g176118 | -
Succinate dehydrogenase (ubiquinone) | Succinate_C4H6O4 + Ubiquinone <-> Ubiquinol + Fumarate_C4H4O4 | mitochondria | 1.3.5.1 | (((g201642 and g201642) and g130857) and g55637) and g40064 | -
Succinate dehydrogenase | FADH2_C27H35N9O15P2 + Fumarate_C4H4O4 -> Succinate_C4H6O4 + FAD_C27H33N9O15P2 | mitochondria | 1.3.99.1 | g51710 or g52233 | -

Genes: g212992, g47240, g56101, g208051, g212289, g47151, g130186, g52568, g212582, g48916, g35756, g176409, g202801, g48047, g183145, g212768, g53232, g176118, g201642, g130857, g55637, g40064, g51710, g52233, g205005, g56673

Subsystem: Tricarboxylic Acid Cycle